# Generalized convulsive epilepsy
Organism: Homo sapiens
Source: DisGeNet, disease

Members (4):
1. CACNB4, CHRNA7, JRK, SCN1A